Transport systems of one family in the Transporter Classification Database (Putative transport proteins).

Uncharacterized protein of 249 aas and 1 N-terminal TMS
  Example: UP of Jiangella gansuensis
  Protein: WP_026875355.1 - hypothetical protein - Jiangella gansuensis - 1 TMS

Uncharacterized protein of 219 aas and 1 N-terminal TMS.
  Example: UP of Streptomyces aureus
  Protein: WP_037624212.1 - hypothetical protein - Streptomyces aureus - 1 TMS

Uncharacterized protein of 251 aas and 1 N-terminal TMS
  Example: UP of Aeromicrobium fastidiosum
  Protein: WP_129182729.1 - hypothetical protein - Aeromicrobium fastidiosum - 1 TMS

Uncharacterized protein of 211 aas and 1 N-terminal TMS
  Example: UP of Bacillus kochii
  Protein: ASV67470.1 - hypothetical protein CKF48_09090 - Bacillus kochii

Uncharacterized protein of 279 aas and 1 N-terminal TMS
  Example: UP of Kitasatospora albolonga
  Protein: WP_107424337.1 - hypothetical protein - Kitasatospora albolonga - 1 TMS

Uncharacterized protein of 283 aas and 1 N-terminal TMS
  Example: UP of Clavibacter michiganensis
  Protein: WP_104293812.1 - hypothetical protein - Clavibacter michiganensis - 1 TMS

Uncharacterized protein of 2232 aas and 1 N-terminal TMS
  Example: UP of Deinococcus pimensis
  Protein: WP_027481580.1 - hypothetical protein - Deinococcus pimensis - 2 TMS

Uncharacterized protein of 179 aas and 1 - 3 TMSs
  Example: UP of Singulisphaera acidiphila
  Protein: WP_015245796.1 - hypothetical protein - Singulisphaera acidiphila - 2 TMS

Uncharacterized protein of 233 aas and 1 TMS
  Example: UP of Corynebacterium urealyticum
  Protein: WP_148791740.1 - hypothetical protein - Corynebacterium urealyticum - 1 TMS

Uncharacterized protein of 190 aas and 1 TMS
  Example: UP of Crocinitomix algicola
  Protein: WP_066759509.1 - hypothetical protein - Crocinitomix algicola - 1 TMS

Uncharacterized protein of 190 aas and 1 N-terminal TMS
  Example: UP of Fodinicola feengrottensis
  Protein: WP_163572643.1 - hypothetical protein - Fodinicola feengrottensis - 1 TMS

Name of this entry: The Uncharacterized 1 N-terminal TMS (U1TMS) Family (TC 9.B.370).